histidine biosynthesis trifunctional protein (Histidine biosynthesis bifunctional protein hisIE, chloroplastic, HISN2, UniProt O82768)

Organism: Arabidopsis thaliana
EC: 3.5.4.19; 3.6.1.31

Reactions catalysed
Phosphoribosyl-AMP => Water + PhosphoribosylformiminoAICAR-phosphate
Water + 1-(5-phosphoribosyl)-ATP => Phosphoribosyl-AMP + Hydrogen Ion + Pyrophosphate
L-Histidinol + NAD => Hydrogen Ion + NADH + Histidinal
Histidinal + Water + NAD => Hydrogen Ion + NADH + L-Histidine